EC 2.8.2.11: galactosylceramide sulfotransferase (BRENDA) (part 2 of 2)

Purification:
- recombinant enzyme; Mycobacterium tuberculosis [Rivera-Marrero 2002]

Application:
- diagnostics (the newly developed system could provide useful basic data for the further analysis of seminolipid metabolism); Mus musculus [Nagai 2010]
- medicine (heterozygosity at SNP rs2267161 in the gene encoding cerebroside sulfotransferase confers increased risk of type 2 diabetes, females with the CC allele show lower insulin resistance); Homo sapiens [Roeske-Nielsen 2009]
- medicine (inhibition of CST could be an option for the treatment of metachromatic leukodystrophy); Mus musculus [Yaghootfam 2007]
- medicine (the mechanism, indicating the crosstalk between kidney injury and specific liver functions, may prove useful to understand the situation where human hemodialysis patients have low levels of serum sulfatides); Mus musculus [Zhang 2009]

Names used:
- cerebroside sulfotransferase; Mus musculus, Canis lupus familiaris, Homo sapiens, Chlorocebus sabaeus [Yaghootfam 2007, Niimura 2008, Hoshi 2007, Zhang 2009, Roeske-Nielsen 2009, Niimura 2010, Nakajima 2013, Suzuki 2010, Li 2015, Palavicini 2016]
- CST; Mus musculus, Canis lupus familiaris, Homo sapiens [Yaghootfam 2007, Niimura 2008, Hoshi 2007, Zhang 2009, Roeske-Nielsen 2009, Nagai 2010, Nakajima 2013, Suzuki 2010, Li 2015, Palavicini 2016]
- Gal3st1; Mus musculus [Suzuki 2010, Palavicini 2016]
- galactocerebroside sulfotransferase; Mus musculus [Nagai 2010]
- galactosylceramide 3'-sulfotransferase; Homo sapiens [Hayashi 2007]
- galactosylceramide sulfotransferase; Canis lupus familiaris, Chlorocebus aethiops [Niimura 2010]
- GalCer sulfotransferase; Canis lupus familiaris, Chlorocebus aethiops, Chlorocebus sabaeus [Niimura 2010]
- GST; Canis lupus familiaris, Chlorocebus aethiops, Chlorocebus sabaeus [Niimura 2010]

References:
[Rivera-Marrero 2002] Rivera-Marrero, C.A.; Ritzenthaler, J.D.; Newburn, S.A.; Roman, J.; Cummings, R.D. Molecular cloning and expression of a novel glycolipid sulfotransferase in Mycobacterium tuberculosis (2002), Microbiology, 148, 783-792.
[Yaghootfam 2007] Yaghootfam, A.; Sorkalla, T.; Haeberlein, H.; Gieselmann, V.; Kappler, J.; Eckhardt, M. Cerebroside sulfotransferase forms homodimers in living cells (2007), Biochemistry, 46, 9260-9269.
[Niimura 2008] Niimura, Y.; Nagai, K. Metabolic responses of sulfatide and related glycolipids in Madin-Darby canine kidney (MDCK) cells under osmotic stresses (2008), Comp. Biochem. Physiol. B, 149, 161-167.
[Hayashi 2007] Hayashi, A.; Nakashima, K.; Yamagishi, K.; Hoshi, T.; Suzuki, A.; Baba, H. Localization of annexin II in the paranodal regions and Schmidt-Lanterman incisures in the peripheral nervous system (2007), Glia, 55, 1044-1052.
[Hoshi 2007] Hoshi, T.; Suzuki, A.; Hayashi, S.; Tohyama, K.; Hayashi, A.; Yamaguchi, Y.; Takeuchi, K.; Baba, H. Nodal protrusions, increased Schmidt-Lanterman incisures, and paranodal disorganization are characteristic features of sulfatide-deficient peripheral nerves (2007), Glia, 55, 584-594.
[Zhang 2009] Zhang, X.; Nakajima, T.; Kamijo, Y.; Li, G.; Hu, R.; Kannagi, R.; Kyogashima, M.; Aoyama, T.; Hara, A. Acute kidney injury induced by protein-overload nephropathy down-regulates gene expression of hepatic cerebroside sulfotransferase in mice, resulting in reduction of liver and serum sulfatides (2009), Biochem. Biophys. Res. Commun., 390, 1382-1388.
[Roeske-Nielsen 2009] Roeske-Nielsen, A.; Buschard, K.; Manson, J.; Rastam, L.; Lindblad, U. A variation in the cerebroside sulfotransferase gene is linked to exercise-modified insulin resistance and to type 2 diabetes (2009), Exp. Diabetes Res., 2009, 429593.
[Niimura 2010] Niimura, Y.; Moue, T.; Takahashi, N.; Nagai, K.I. Modification of sphingoglycolipids and sulfolipids in kidney cell lines under heat stress: Activation of monohexosylceramide synthesis as a ceramide scavenger (2010), Glycobiology, 20, 710-717.
[Nagai 2010] Nagai, K.I.; Tadano-Aritomi, K.; Niimura, Y.; Ishizuka, I. Development and application of a system for seminolipid metabolism using mouse seminiferous tubules (2010), Glycoconj. J., 27, 181-187.
[Nakajima 2013] Nakajima, T.; Kamijo, Y.; Yuzhe, H.; Kimura, T.; Tanaka, N.; Sugiyama, E.; Nakamura, K.; Kyogashima, M.; Hara, A.; Aoyama, T. Peroxisome proliferator-activated receptor alpha mediates enhancement of gene expression of cerebroside sulfotransferase in several murine organs (2013), Glycoconj. J., 30, 553-560.
[Suzuki 2010] Suzuki, T.; Kosaka-Suzuki, N.; Pack, S.; Shin, D.M.; Yoon, J.; Abdullaev, Z.; Pugacheva, E.; Morse, H.C.; Loukinov, D.; Lobanenkov, V. Expression of a testis-specific form of Gal3st1 (CST), a gene essential for spermatogenesis, is regulated by the CTCF paralogous gene BORIS (2010), Mol. Cell. Biol., 30, 2473-2484.
[Li 2015] Li, W.; Zech, I.; Gieselmann, V.; Mueller, C.E. A capillary electrophoresis method with dynamic pH junction stacking for the monitoring of cerebroside sulfotransferase (2015), J. Chromatogr. A, 1407, 222-227.
[Palavicini 2016] Palavicini, J.P.; Wang, C.; Chen, L.; Ahmar, S.; Higuera, J.D.; Dupree, J.L.; Han, X. Novel molecular insights into the critical role of sulfatide in myelin maintenance/function (2016), J. Neurochem., 139, 40-54 .